A KEGG ortholog group

Functional classification:
- KEGG Orthology (KO) > Brite Hierarchies > Protein families: signaling and cellular processes > Transporters
- Transporters > ABC transporters, prokaryotic type > Saccharide, polyol, and lipid transporters > L-Arabinose/D-xylose transporter

This ortholog is L-arabinose/D-xylose transport system substrate-binding protein.
KEGG ortholog K25045
Symbol: xacG

Cross-references:
- COG: COG1653
- TC: 3.A.1.1.56

References:
- Johnsen U et al. Uptake of D-xylose and L-arabinose in Haloferax volcanii involves an ABC transporter of the CUT1 subfamily. FEMS Microbiol Lett 366:fnz089 (2019) doi:10.1093/femsle/fnz089
